Diagram representation of the top most significant pathway perturbed by stimulation with the DA
Distinct roles of dopamine receptors in HIV latency reversal in a myeloid cell model. Liana V. Basova, et al. Front Immunol. 2026 May 28;17(NA). PMC13253437, F9

Diagram representation of the top most significant pathway perturbed by stimulation with the DA. DA-induced Th17 signaling pathway was significantly enriched. The pathway diagram is overlaid with the computed perturbation of each gene, accounting for both the gene fold change and for the accumulated perturbation propagated by any upstream genes. The highest negative perturbation is shown in dark blue, while the highest positive perturbation is shown in dark red. The legend describes the value on the gradient

Candidate Homo sapiens genes, from OCR of the figure and alias matching: CD4, MALL, TRADD, FADD, TRAF3, TRAF4, USP25, IL4, MAK, CCL2, CCL20, TNF, MT-CO2, MAFK, MIA, MMP3, MMP9
